MNXR114204: tabtoxinine-beta-lactam:L-threonine ligase (ADP-forming)

Reaction: L-threonine (MNXM142) + tabtoxinine beta-lactam (MNXM147321) + ATP (MNXM3) = tabtoxin (MNXM147320) + H(+) (MNXM1) + ADP (MNXM40333) + phosphate (MNXM9)
Mass and charge balanced.
Compounds:
- L-threonine (MNXM142; chebi:57926), C4H9NO3, charge 0, SMILES C[C@@H](O)[C@H]([NH3+])C(=O)[O-]
- tabtoxinine beta-lactam (MNXM147321; chebi:156430), C7H12N2O4, charge 0, SMILES N[C@@H](CC[C@]1(O)CNC1=O)C(=O)O
- ATP (MNXM3; chebi:30616), C10H12N5O13P3, charge -4, SMILES NC1=NC=NC2=C1N=CN2[C@@H]1O[C@H](COP(=O)([O-])OP(=O)([O-])OP(=O)([O-])[O-])[C@@H](O)[C@H]1O
- tabtoxin (MNXM147320; chebi:156429), C11H19N3O6, charge 0, SMILES C[C@@H](O)[C@H](NC(=O)[C@@H](N)CC[C@]1(O)CNC1=O)C(=O)O
- H(+) (MNXM1; mnx:PROTON), H, charge 1, SMILES [H+]
- ADP (MNXM40333; chebi:456216), C10H12N5O10P2, charge -3, SMILES NC1=NC=NC2=C1N=CN2[C@@H]1O[C@H](COP(=O)([O-])OP(=O)([O-])[O-])[C@@H](O)[C@H]1O
- phosphate (MNXM9; chebi:43474), HO4P, charge -2, SMILES [H]OP(=O)([O-])[O-]
EC numbers: 6.3.2.-

The same reaction in each source database:
- KEGG R10892 (tabtoxinine-beta-lactam:L-threonine ligase (ADP-forming)): ATP + Tabtoxinine-beta-lactam + L-Threonine <=> ADP + Orthophosphate + Tabtoxin
